In this figure, we consider potential mechanisms regulated by physical activity and caloric restriction in inhibiting the mTOR pathway
New Insights into the Role of Exercise in Inhibiting mTOR Signaling in Triple-Negative Breast Cancer. Deborah Agostini, et al. Oxid Med Cell Longev. 2018;2018:5896786. PMC6186337, F1

In this figure, we consider potential mechanisms regulated by physical activity and caloric restriction in inhibiting the mTOR pathway. Both refer to energy availability inhibiting carcinogenesis by suppressing the activation of the mTOR signaling network in this subtype of mammary carcinoma. The mTOR inhibition is mediated through the effects of vigorous PA or long-term exercise on systemic response such as concentrations of the circulating growth factors and hormones (i.e., IGF-1 and insulin) that regulate the mTOR network. The network is controlled through the PI3K/Akt signaling pathway, the glycaemia and glutamine levels, inducing apoptosis and reversing malignancy-associated metabolic programming. Moreover, the control of energy availability by both exercise and CR induces a mitohormetic response that accounts for a physiological cellular stress adaptation through AMPK activation inducing mTOR inhibition. In this context, exercise should be considered in terms of its four components: frequency, intensity, time, and type; however, dose-dependent effects of each component on cancer protection via mTOR inhibition have not yet been clarified. Most data indicate that vigorous PA, either long-term or in adulthood, may reduce a woman's risk of mammarian cancer, especially TNBC relapse. The inhibition of the mTOR complex and its cell growth-promoting functions leads to a reduction of cell proliferation, control of cancer progression, and consequent autophagy induction probably involved in tumorigenesis prevention. Thus, we hypothesized that the exercise-induced inhibition of the mTOR pathway may be useful in the control of cancer progression, including TNBC. PA: physical activity; CR: caloric restriction; CHOs: carbohydrates; mTOR: mammalian target of rapamycin; IGF-1: insulin-like growth factor 1; IGF-1R: insulin-like growth factor receptor 1; IR: insulin receptor; IGFBPs: insulin-like growth factor binding proteins; PI3K: phosphatidylinositol-3-kinase; AMPK: adenosine monophosphate-activated protein kinase; TNBC: triple-negative breast cancer. FITT-VP principle, which reflects the frequency (F), intensity (I), time (T), and type (T) of exercise, and its volume (V) and progression (P) over time, in an individualized exercise training program.

Candidate Homo sapiens genes, from OCR of the figure and alias matching: IGF1, IGF1R, MTOR
